Candidate Homo sapiens genes, from OCR of the figure and alias matching: TLR4, SOCS1, IRAK1, MYD88, MIR93, MIR9-3, GRB2, EGF, SOCS5, SMAD2, SMAD3, MIR618, SMAD4, MIR27B, MIR1246, IL6, IL10, IL2, CCL2

Caption: 1 | PRR-induced NF-κB pathway: Viral particles and proteins (e.g., SARS-CoV-2 Spike, HIV Tat/Nef, HBV X protein, HSV gB) as well as host cytokines (IL-1β, TNF-α) activate NF-κB signalling through PRRs such as TLR4. The NF-κB cascade is dynamically controlled by positive regulatory miRNAs (miR-155, miR-30e-5p), negative regulators (miR-21, miR-146a, miR-146a-5p), and context-dependent modulatory effects of HSV-associated host miRNAs. 2 | IL-1R-mediated activation of the MAPK pathway: IL-1R-induced signalling activates upstream MAP3Ks (e.g., TAK1), which engage the p38/MAPK pathway and culminate in activation of the AP-1 (Fos/Jun) transcription factor, driving transcription of pro-inflammatory genes. miR-146a targets IRAK1 and TRAF6, suppressing the IL-1R–MyD88–MAP3K axis. In contrast, miR-16-2-3p and miR-618 enhance p38 phosphorylation via MAP3K, promoting AP-1-mediated cytokine production, while miR-939 reinforces the pro-inflammatory output by upregulating IL-8 transcription. 3 | Receptor tyrosine kinase (RTK)–MAPK pathway: RTKs (e.g., EGFR, FGFR, PDGFR) are activated by viral proteins (HIV gp120, HBV X, SARS-CoV-2 Spike) or host growth factors, transmitting signals through the RAS–RAF–MEK–ERK/JNK pathway. miR-93 targets the adaptor protein GRB2, thereby suppressing RTK–MAPK activation. Conversely, miR-1246 enhances ERK signalling and increases pro-inflammatory cytokine production. miR-212-3p directly represses MAPK1/ERK, limiting HBeAg-induced cytokine release in HBV. 4 | TGF-β/SMAD pathway: Activation of the TGF-β receptor complex leads to phosphorylation of SMAD2/3 and formation of a complex with SMAD4, which translocate to the nucleus to regulate immune suppression, cell-cycle control, and fibrotic processes. HSV-derived miR-H2, miR-H3, and miR-H4 target SMAD3/4, preventing complex formation. Host miR-145 also targets SMAD3, acting as a negative regulator. Additionally, miR-369-3p modulates TCR, Notch, IL-4, and TGF-β signalling during HSV infection, influencing T-cell polarisation. 5 | JAK-STAT pathway: Type I/II interferons and cytokines activate their receptors, leading to phosphorylation of JAK kinases and downstream STAT activation. The JAK-STAT pathway is dynamically regulated by both inhibitory miRNAs (miR-150-5p) and activating miRNAs (HBV-miR-3, miR-7, miR-18a), while SARS-CoV-2-encoded miRNAs act as potent suppressors that facilitate viral immune evasion. Created with İnkscape. *Host and viral miRNAs are indicated by triangles and octagonal, respectively, following the colour code for each infection: yellow – SARS-CoV-2, purple – HIV, blue – HSV, and cyan – HBV. The regulatory effects of individual miRNAs are depicted by arrows
Paper: Decoding miRNA-Mediated Immunoregulation in SARS-CoV-2, HBV, HIV, and HSV Infections. Suleyman Arziman, et al. Genes Immun. 2026 Jan 20;27(1). PMC12923359, F2
Pathway figure: miRNA-mediated regulation of key signalling pathways
